RBSDV regulating PKC signalling pathway in L
Rice black-streaked dwarf virus P10 suppresses protein kinase C in insect vector through changing the subcellular localization of LsRACK1. Lina Lu, et al. Philos Trans R Soc Lond B Biol Sci. 2019 Mar 4;374(1767):20180315. PMC6367142, F8

Model of RBSDV regulating PKC signalling pathway in L. striatellus to increase its replication. The PKC pathway participates in antiviral defence in L. striatellus. RBSDV P10 is synthesized on ER membranes and forms ER membrane-associated granules. RBSDV P10 brings LsRACK1, and makes it located on ER membranes through protein–protein interaction. The altered LsRACK1 conformation leads to an impaired PKC activity in RBSDV-infected L. striatellus cells.

Candidate Homo sapiens genes, from OCR of the figure and alias matching: PRKCA, PRKCE, PRKCG, PRKCH, PRKCQ, PRKCB, PRKCD, PRKCI, PRKCZ, PRKD3
